Target: CRPPA
Organism: Homo sapiens
Identifier: A4D126
Protein name: D-ribitol-5-phosphate cytidylyltransferase

Regulation collected from pathway and interaction resources:
- AR (Androgen receptor) regulates transcription of CRPPA [HTRIdb; PMID 20610535]

Intercellular roles and location: intracellular